Organism: Shewanella halifaxensis (strain HAW-EB4)

Member: Fructose-1,6-bisphosphatase class 1, gene fbp (Shal_0784), UniProt B0TTL6, EC 3.1.3.11
  beta-D-fructose 1,6-bisphosphate + H2O = beta-D-fructose 6-phosphate + phosphate [RHEA:11064]
  Cofactors: Mg(2+)
  Location: Cytoplasm
  Evidence for the pathway: by sequence model
Member: Phosphoenolpyruvate carboxykinase (ATP), gene pckA (Shal_4178), UniProt B0TMY0, EC 4.1.1.49
  oxaloacetate + ATP = phosphoenolpyruvate + ADP + CO2 [RHEA:18617]
  Cofactors: Mn(2+)
  Location: Cytoplasm
  Function: Involved in the gluconeogenesis. Catalyzes the conversion of oxaloacetate (OAA) to phosphoenolpyruvate (PEP) through direct phosphoryl transfer between the nucleoside triphosphate and OAA.
  Evidence for the pathway: by sequence model
Member: Glucose-6-phosphate isomerase, gene pgi (Shal_1121), UniProt B0TJ99, EC 5.3.1.9
  alpha-D-glucose 6-phosphate = beta-D-fructose 6-phosphate [RHEA:11816]
  Location: Cytoplasm
  Function: Catalyzes the reversible isomerization of glucose-6-phosphate to fructose-6-phosphate.
  Evidence for the pathway: by sequence model
Member: Triosephosphate isomerase, gene tpiA (Shal_3151), UniProt B0TQA6, EC 5.3.1.1
  D-glyceraldehyde 3-phosphate = dihydroxyacetone phosphate [RHEA:18585]
  Location: Cytoplasm
  Evidence for the pathway: by sequence model

Pathway: gluconeogenesis (carbohydrate biosynthesis) in Shewanella halifaxensis (strain HAW-EB4).
